Penicillin G biosynthesis in Streptomyces jumonjinensis

Class: Antibiotic biosynthesis

Sub-pathway: penicillin G from L-alpha-aminoadipate and L-cysteine and L-valine
Step 2 of 3: Isopenicillin N synthase, gene pcbC, UniProt P18286, EC 1.21.3.1
  N-[(5S)-5-amino-5-carboxypentanoyl]-L-cysteinyl-D-valine + O2 = isopenicillin N + 2 H2O [RHEA:22428]
  Cofactors: Fe cation, L-ascorbate
  Function: Removes, in the presence of oxygen, 4 hydrogen atoms from delta-L-(alpha-aminoadipyl)-L-cysteinyl-D-valine (ACV) to form the azetidinone and thiazolidine rings of isopenicillin.
